# High-throughput cluster 43
Organism: Saccharomyces cerevisiae S288C
Source: YHTP2008, clusters from affinity purification and mass spectrometry

Subunits:
- EMP24
- ERP1
- ERP2
- ERP3
- ERP4
- ERP5
- ERV25
- GPI10

Related known complex: COPII